Curated chemical-gene interactions, Comparative Toxicogenomics Database (part 9 of 24)
Organism: Homo sapiens

- [NOG protein co-treated with the compound co-treated with dorsomorphin co-treated with 4-(5-benzo(1,3)dioxol-5-yl-4-pyridin-2-yl-1H-imidazol-2-yl)benzamide] results in decreased expression of FRRS1L mRNA (PMID 27188386)
- [NOG protein co-treated with the compound co-treated with dorsomorphin co-treated with 4-(5-benzo(1,3)dioxol-5-yl-4-pyridin-2-yl-1H-imidazol-2-yl)benzamide] results in decreased expression of FRZB mRNA (PMID 27188386)
- [NOG protein co-treated with the compound co-treated with dorsomorphin co-treated with 4-(5-benzo(1,3)dioxol-5-yl-4-pyridin-2-yl-1H-imidazol-2-yl)benzamide] results in decreased expression of FSD1L mRNA (PMID 27188386)
- [NOG protein co-treated with the compound co-treated with dorsomorphin co-treated with 4-(5-benzo(1,3)dioxol-5-yl-4-pyridin-2-yl-1H-imidazol-2-yl)benzamide] results in increased expression of FSTL1 mRNA (PMID 27188386)
- [NOG protein co-treated with the compound co-treated with dorsomorphin co-treated with 4-(5-benzo(1,3)dioxol-5-yl-4-pyridin-2-yl-1H-imidazol-2-yl)benzamide] results in increased expression of FTH1 mRNA (PMID 27188386)
- [NOG protein co-treated with the compound co-treated with dorsomorphin co-treated with 4-(5-benzo(1,3)dioxol-5-yl-4-pyridin-2-yl-1H-imidazol-2-yl)benzamide] results in increased expression of FTH1P5 mRNA (PMID 27188386)
- [NOG protein co-treated with the compound co-treated with dorsomorphin co-treated with 4-(5-benzo(1,3)dioxol-5-yl-4-pyridin-2-yl-1H-imidazol-2-yl)benzamide] results in increased expression of FTL mRNA (PMID 27188386)
- [NOG protein co-treated with the compound co-treated with dorsomorphin co-treated with 4-(5-benzo(1,3)dioxol-5-yl-4-pyridin-2-yl-1H-imidazol-2-yl)benzamide] results in increased expression of FTX mRNA (PMID 27188386)
- [NOG protein co-treated with the compound co-treated with dorsomorphin co-treated with 4-(5-benzo(1,3)dioxol-5-yl-4-pyridin-2-yl-1H-imidazol-2-yl)benzamide] results in decreased expression of FUBP1 mRNA (PMID 27188386)
- [NOG protein co-treated with the compound co-treated with dorsomorphin co-treated with 4-(5-benzo(1,3)dioxol-5-yl-4-pyridin-2-yl-1H-imidazol-2-yl)benzamide] results in decreased expression of FUT8 mRNA (PMID 27188386)
- [NOG protein co-treated with the compound co-treated with dorsomorphin co-treated with 4-(5-benzo(1,3)dioxol-5-yl-4-pyridin-2-yl-1H-imidazol-2-yl)benzamide] results in decreased expression of FUT8-AS1 mRNA (PMID 27188386)
- [NOG protein co-treated with the compound co-treated with dorsomorphin co-treated with 4-(5-benzo(1,3)dioxol-5-yl-4-pyridin-2-yl-1H-imidazol-2-yl)benzamide] results in decreased expression of FUT9 mRNA (PMID 27188386)
- [NOG protein co-treated with the compound co-treated with dorsomorphin co-treated with 4-(5-benzo(1,3)dioxol-5-yl-4-pyridin-2-yl-1H-imidazol-2-yl)benzamide] results in decreased expression of FXYD6 mRNA (PMID 27188386)
- [NOG protein co-treated with the compound co-treated with dorsomorphin co-treated with 4-(5-benzo(1,3)dioxol-5-yl-4-pyridin-2-yl-1H-imidazol-2-yl)benzamide] results in increased expression of FZD10 mRNA (PMID 27188386)
- [NOG protein co-treated with the compound co-treated with dorsomorphin co-treated with 4-(5-benzo(1,3)dioxol-5-yl-4-pyridin-2-yl-1H-imidazol-2-yl)benzamide] results in decreased expression of FZD2 mRNA (PMID 27188386)
- [NOG protein co-treated with the compound co-treated with dorsomorphin co-treated with 4-(5-benzo(1,3)dioxol-5-yl-4-pyridin-2-yl-1H-imidazol-2-yl)benzamide] results in decreased expression of FZD3 mRNA (PMID 27188386)
- [NOG protein co-treated with the compound co-treated with dorsomorphin co-treated with 4-(5-benzo(1,3)dioxol-5-yl-4-pyridin-2-yl-1H-imidazol-2-yl)benzamide] results in decreased expression of FZD5 mRNA (PMID 27188386)
- [NOG protein co-treated with the compound co-treated with dorsomorphin co-treated with 4-(5-benzo(1,3)dioxol-5-yl-4-pyridin-2-yl-1H-imidazol-2-yl)benzamide] results in decreased expression of FZD8 mRNA (PMID 27188386)
- [NOG protein co-treated with the compound co-treated with dorsomorphin co-treated with 4-(5-benzo(1,3)dioxol-5-yl-4-pyridin-2-yl-1H-imidazol-2-yl)benzamide] results in increased expression of G0S2 mRNA (PMID 27188386)
- [NOG protein co-treated with the compound co-treated with dorsomorphin co-treated with 4-(5-benzo(1,3)dioxol-5-yl-4-pyridin-2-yl-1H-imidazol-2-yl)benzamide] results in decreased expression of G2E3 mRNA (PMID 27188386)
- [NOG protein co-treated with the compound co-treated with dorsomorphin co-treated with 4-(5-benzo(1,3)dioxol-5-yl-4-pyridin-2-yl-1H-imidazol-2-yl)benzamide] results in decreased expression of G3BP1 mRNA (PMID 27188386)
- [NOG protein co-treated with the compound co-treated with dorsomorphin co-treated with 4-(5-benzo(1,3)dioxol-5-yl-4-pyridin-2-yl-1H-imidazol-2-yl)benzamide] results in increased expression of G6PD mRNA (PMID 27188386)
- [NOG protein co-treated with the compound co-treated with dorsomorphin co-treated with 4-(5-benzo(1,3)dioxol-5-yl-4-pyridin-2-yl-1H-imidazol-2-yl)benzamide] results in increased expression of GABBR1 mRNA (PMID 27188386)
- [NOG protein co-treated with the compound co-treated with dorsomorphin co-treated with 4-(5-benzo(1,3)dioxol-5-yl-4-pyridin-2-yl-1H-imidazol-2-yl)benzamide] results in decreased expression of GABPA mRNA (PMID 27188386)
- [NOG protein co-treated with the compound co-treated with dorsomorphin co-treated with 4-(5-benzo(1,3)dioxol-5-yl-4-pyridin-2-yl-1H-imidazol-2-yl)benzamide] results in decreased expression of GABRA2 mRNA (PMID 27188386)
- [NOG protein co-treated with the compound co-treated with dorsomorphin co-treated with 4-(5-benzo(1,3)dioxol-5-yl-4-pyridin-2-yl-1H-imidazol-2-yl)benzamide] results in decreased expression of GABRA5 mRNA (PMID 27188386)
- [NOG protein co-treated with the compound co-treated with dorsomorphin co-treated with 4-(5-benzo(1,3)dioxol-5-yl-4-pyridin-2-yl-1H-imidazol-2-yl)benzamide] results in increased expression of GABRB3 mRNA (PMID 27188386)
- [NOG protein co-treated with the compound co-treated with dorsomorphin co-treated with 4-(5-benzo(1,3)dioxol-5-yl-4-pyridin-2-yl-1H-imidazol-2-yl)benzamide] results in decreased expression of GAD1 mRNA (PMID 27188386)
- [NOG protein co-treated with the compound co-treated with dorsomorphin co-treated with 4-(5-benzo(1,3)dioxol-5-yl-4-pyridin-2-yl-1H-imidazol-2-yl)benzamide] results in decreased expression of GAD2 mRNA (PMID 27188386)
- [NOG protein co-treated with the compound co-treated with dorsomorphin co-treated with 4-(5-benzo(1,3)dioxol-5-yl-4-pyridin-2-yl-1H-imidazol-2-yl)benzamide] results in increased expression of GADD45A mRNA (PMID 27188386)
- [NOG protein co-treated with the compound co-treated with dorsomorphin co-treated with 4-(5-benzo(1,3)dioxol-5-yl-4-pyridin-2-yl-1H-imidazol-2-yl)benzamide] results in increased expression of GADD45B mRNA (PMID 27188386)
- [NOG protein co-treated with the compound co-treated with dorsomorphin co-treated with 4-(5-benzo(1,3)dioxol-5-yl-4-pyridin-2-yl-1H-imidazol-2-yl)benzamide] results in increased expression of GADD45G mRNA (PMID 27188386)
- [NOG protein co-treated with the compound co-treated with dorsomorphin co-treated with 4-(5-benzo(1,3)dioxol-5-yl-4-pyridin-2-yl-1H-imidazol-2-yl)benzamide] results in decreased expression of GAL mRNA (PMID 27188386)
- [NOG protein co-treated with the compound co-treated with dorsomorphin co-treated with 4-(5-benzo(1,3)dioxol-5-yl-4-pyridin-2-yl-1H-imidazol-2-yl)benzamide] results in increased expression of GALE mRNA (PMID 27188386)
- [NOG protein co-treated with the compound co-treated with dorsomorphin co-treated with 4-(5-benzo(1,3)dioxol-5-yl-4-pyridin-2-yl-1H-imidazol-2-yl)benzamide] results in decreased expression of GALNT12 mRNA (PMID 27188386)
- [NOG protein co-treated with the compound co-treated with dorsomorphin co-treated with 4-(5-benzo(1,3)dioxol-5-yl-4-pyridin-2-yl-1H-imidazol-2-yl)benzamide] results in decreased expression of GALNT14 mRNA (PMID 27188386)
- [NOG protein co-treated with the compound co-treated with dorsomorphin co-treated with 4-(5-benzo(1,3)dioxol-5-yl-4-pyridin-2-yl-1H-imidazol-2-yl)benzamide] results in decreased expression of GALNT16 mRNA (PMID 27188386)
- [NOG protein co-treated with the compound co-treated with dorsomorphin co-treated with 4-(5-benzo(1,3)dioxol-5-yl-4-pyridin-2-yl-1H-imidazol-2-yl)benzamide] results in decreased expression of GALNT18 mRNA (PMID 27188386)
- [NOG protein co-treated with the compound co-treated with dorsomorphin co-treated with 4-(5-benzo(1,3)dioxol-5-yl-4-pyridin-2-yl-1H-imidazol-2-yl)benzamide] results in increased expression of GALNT2 mRNA (PMID 27188386)
- [NOG protein co-treated with the compound co-treated with dorsomorphin co-treated with 4-(5-benzo(1,3)dioxol-5-yl-4-pyridin-2-yl-1H-imidazol-2-yl)benzamide] results in increased expression of GALNT3 mRNA (PMID 27188386)
- [NOG protein co-treated with the compound co-treated with dorsomorphin co-treated with 4-(5-benzo(1,3)dioxol-5-yl-4-pyridin-2-yl-1H-imidazol-2-yl)benzamide] results in decreased expression of GALP mRNA (PMID 27188386)
- [NOG protein co-treated with the compound co-treated with dorsomorphin co-treated with 4-(5-benzo(1,3)dioxol-5-yl-4-pyridin-2-yl-1H-imidazol-2-yl)benzamide] results in increased expression of GALR1 mRNA (PMID 27188386)
- [NOG protein co-treated with the compound co-treated with dorsomorphin co-treated with 4-(5-benzo(1,3)dioxol-5-yl-4-pyridin-2-yl-1H-imidazol-2-yl)benzamide] results in decreased expression of GARIN1B mRNA (PMID 27188386)
- [NOG protein co-treated with the compound co-treated with dorsomorphin co-treated with 4-(5-benzo(1,3)dioxol-5-yl-4-pyridin-2-yl-1H-imidazol-2-yl)benzamide] results in decreased expression of GAS1 mRNA (PMID 27188386)
- [NOG protein co-treated with the compound co-treated with dorsomorphin co-treated with 4-(5-benzo(1,3)dioxol-5-yl-4-pyridin-2-yl-1H-imidazol-2-yl)benzamide] results in increased expression of GAS6 mRNA (PMID 27188386)
- [NOG protein co-treated with the compound co-treated with dorsomorphin co-treated with 4-(5-benzo(1,3)dioxol-5-yl-4-pyridin-2-yl-1H-imidazol-2-yl)benzamide] results in increased expression of GAS7 mRNA (PMID 27188386)
- [NOG protein co-treated with the compound co-treated with dorsomorphin co-treated with 4-(5-benzo(1,3)dioxol-5-yl-4-pyridin-2-yl-1H-imidazol-2-yl)benzamide] results in decreased expression of GASK1A mRNA (PMID 27188386)
- [NOG protein co-treated with the compound co-treated with dorsomorphin co-treated with 4-(5-benzo(1,3)dioxol-5-yl-4-pyridin-2-yl-1H-imidazol-2-yl)benzamide] results in increased expression of GASK1B mRNA (PMID 27188386)
- [NOG protein co-treated with the compound co-treated with dorsomorphin co-treated with 4-(5-benzo(1,3)dioxol-5-yl-4-pyridin-2-yl-1H-imidazol-2-yl)benzamide] results in increased expression of GATA2 mRNA (PMID 27188386)
- [NOG protein co-treated with the compound co-treated with dorsomorphin co-treated with 4-(5-benzo(1,3)dioxol-5-yl-4-pyridin-2-yl-1H-imidazol-2-yl)benzamide] results in increased expression of GATA3 mRNA (PMID 27188386)
- [NOG protein co-treated with the compound co-treated with dorsomorphin co-treated with 4-(5-benzo(1,3)dioxol-5-yl-4-pyridin-2-yl-1H-imidazol-2-yl)benzamide] results in increased expression of GATA6 mRNA (PMID 27188386)
- [NOG protein co-treated with the compound co-treated with dorsomorphin co-treated with 4-(5-benzo(1,3)dioxol-5-yl-4-pyridin-2-yl-1H-imidazol-2-yl)benzamide] results in decreased expression of GATAD2B mRNA (PMID 27188386)
- [NOG protein co-treated with the compound co-treated with dorsomorphin co-treated with 4-(5-benzo(1,3)dioxol-5-yl-4-pyridin-2-yl-1H-imidazol-2-yl)benzamide] results in decreased expression of GATM mRNA (PMID 27188386)
- [NOG protein co-treated with the compound co-treated with dorsomorphin co-treated with 4-(5-benzo(1,3)dioxol-5-yl-4-pyridin-2-yl-1H-imidazol-2-yl)benzamide] results in increased expression of GBA1LP mRNA (PMID 27188386)
- [NOG protein co-treated with the compound co-treated with dorsomorphin co-treated with 4-(5-benzo(1,3)dioxol-5-yl-4-pyridin-2-yl-1H-imidazol-2-yl)benzamide] results in increased expression of GBE1 mRNA (PMID 27188386)
- [NOG protein co-treated with the compound co-treated with dorsomorphin co-treated with 4-(5-benzo(1,3)dioxol-5-yl-4-pyridin-2-yl-1H-imidazol-2-yl)benzamide] results in increased expression of GCC2 mRNA (PMID 27188386)
- [NOG protein co-treated with the compound co-treated with dorsomorphin co-treated with 4-(5-benzo(1,3)dioxol-5-yl-4-pyridin-2-yl-1H-imidazol-2-yl)benzamide] results in increased expression of GCHFR mRNA (PMID 27188386)
- [NOG protein co-treated with the compound co-treated with dorsomorphin co-treated with 4-(5-benzo(1,3)dioxol-5-yl-4-pyridin-2-yl-1H-imidazol-2-yl)benzamide] results in increased expression of GCLC mRNA (PMID 27188386)
- [NOG protein co-treated with the compound co-treated with dorsomorphin co-treated with 4-(5-benzo(1,3)dioxol-5-yl-4-pyridin-2-yl-1H-imidazol-2-yl)benzamide] results in increased expression of GCLM mRNA (PMID 27188386)
- [NOG protein co-treated with the compound co-treated with dorsomorphin co-treated with 4-(5-benzo(1,3)dioxol-5-yl-4-pyridin-2-yl-1H-imidazol-2-yl)benzamide] results in decreased expression of GCNT1 mRNA (PMID 27188386)
- [NOG protein co-treated with the compound co-treated with dorsomorphin co-treated with 4-(5-benzo(1,3)dioxol-5-yl-4-pyridin-2-yl-1H-imidazol-2-yl)benzamide] results in decreased expression of GDAP1L1 mRNA (PMID 27188386)
- [NOG protein co-treated with the compound co-treated with dorsomorphin co-treated with 4-(5-benzo(1,3)dioxol-5-yl-4-pyridin-2-yl-1H-imidazol-2-yl)benzamide] results in increased expression of GDF10 mRNA (PMID 27188386)
- [NOG protein co-treated with the compound co-treated with dorsomorphin co-treated with 4-(5-benzo(1,3)dioxol-5-yl-4-pyridin-2-yl-1H-imidazol-2-yl)benzamide] results in increased expression of GDNF mRNA (PMID 27188386)
- [NOG protein co-treated with the compound co-treated with dorsomorphin co-treated with 4-(5-benzo(1,3)dioxol-5-yl-4-pyridin-2-yl-1H-imidazol-2-yl)benzamide] results in decreased expression of GEM mRNA (PMID 27188386)
- [NOG protein co-treated with the compound co-treated with dorsomorphin co-treated with 4-(5-benzo(1,3)dioxol-5-yl-4-pyridin-2-yl-1H-imidazol-2-yl)benzamide] results in decreased expression of GEMIN8 mRNA (PMID 27188386)
- [NOG protein co-treated with the compound co-treated with dorsomorphin co-treated with 4-(5-benzo(1,3)dioxol-5-yl-4-pyridin-2-yl-1H-imidazol-2-yl)benzamide] results in increased expression of GFPT1 mRNA (PMID 27188386)
- [NOG protein co-treated with the compound co-treated with dorsomorphin co-treated with 4-(5-benzo(1,3)dioxol-5-yl-4-pyridin-2-yl-1H-imidazol-2-yl)benzamide] results in increased expression of GFPT2 mRNA (PMID 27188386)
- [NOG protein co-treated with the compound co-treated with dorsomorphin co-treated with 4-(5-benzo(1,3)dioxol-5-yl-4-pyridin-2-yl-1H-imidazol-2-yl)benzamide] results in decreased expression of GFRA1 mRNA (PMID 27188386)
- [NOG protein co-treated with the compound co-treated with dorsomorphin co-treated with 4-(5-benzo(1,3)dioxol-5-yl-4-pyridin-2-yl-1H-imidazol-2-yl)benzamide] results in decreased expression of GFRA2 mRNA (PMID 27188386)
- [NOG protein co-treated with the compound co-treated with dorsomorphin co-treated with 4-(5-benzo(1,3)dioxol-5-yl-4-pyridin-2-yl-1H-imidazol-2-yl)benzamide] results in increased expression of GGCX mRNA (PMID 27188386)
- [NOG protein co-treated with the compound co-treated with dorsomorphin co-treated with 4-(5-benzo(1,3)dioxol-5-yl-4-pyridin-2-yl-1H-imidazol-2-yl)benzamide] results in increased expression of GHR mRNA (PMID 27188386)
- [NOG protein co-treated with the compound co-treated with dorsomorphin co-treated with 4-(5-benzo(1,3)dioxol-5-yl-4-pyridin-2-yl-1H-imidazol-2-yl)benzamide] results in decreased expression of GINS3 mRNA (PMID 27188386)
- [NOG protein co-treated with the compound co-treated with dorsomorphin co-treated with 4-(5-benzo(1,3)dioxol-5-yl-4-pyridin-2-yl-1H-imidazol-2-yl)benzamide] results in decreased expression of GIT2 mRNA (PMID 27188386)
- [NOG protein co-treated with the compound co-treated with dorsomorphin co-treated with 4-(5-benzo(1,3)dioxol-5-yl-4-pyridin-2-yl-1H-imidazol-2-yl)benzamide] results in increased expression of GJB2 mRNA (PMID 27188386)
- [NOG protein co-treated with the compound co-treated with dorsomorphin co-treated with 4-(5-benzo(1,3)dioxol-5-yl-4-pyridin-2-yl-1H-imidazol-2-yl)benzamide] results in decreased expression of GJC1 mRNA (PMID 27188386)
- [NOG protein co-treated with the compound co-treated with dorsomorphin co-treated with 4-(5-benzo(1,3)dioxol-5-yl-4-pyridin-2-yl-1H-imidazol-2-yl)benzamide] results in decreased expression of GKAP1 mRNA (PMID 27188386)
- [NOG protein co-treated with the compound co-treated with dorsomorphin co-treated with 4-(5-benzo(1,3)dioxol-5-yl-4-pyridin-2-yl-1H-imidazol-2-yl)benzamide] results in increased expression of GLA mRNA (PMID 27188386)
- [NOG protein co-treated with the compound co-treated with dorsomorphin co-treated with 4-(5-benzo(1,3)dioxol-5-yl-4-pyridin-2-yl-1H-imidazol-2-yl)benzamide] results in decreased expression of GLCCI1 mRNA (PMID 27188386)
- [NOG protein co-treated with the compound co-treated with dorsomorphin co-treated with 4-(5-benzo(1,3)dioxol-5-yl-4-pyridin-2-yl-1H-imidazol-2-yl)benzamide] results in decreased expression of GLDN mRNA (PMID 27188386)
- [NOG protein co-treated with the compound co-treated with dorsomorphin co-treated with 4-(5-benzo(1,3)dioxol-5-yl-4-pyridin-2-yl-1H-imidazol-2-yl)benzamide] results in decreased expression of GLI3 mRNA (PMID 27188386)
- [NOG protein co-treated with the compound co-treated with dorsomorphin co-treated with 4-(5-benzo(1,3)dioxol-5-yl-4-pyridin-2-yl-1H-imidazol-2-yl)benzamide] results in increased expression of GLIPR1 mRNA (PMID 27188386)
- [NOG protein co-treated with the compound co-treated with dorsomorphin co-treated with 4-(5-benzo(1,3)dioxol-5-yl-4-pyridin-2-yl-1H-imidazol-2-yl)benzamide] results in decreased expression of GLIS3 mRNA (PMID 27188386)
- [NOG protein co-treated with the compound co-treated with dorsomorphin co-treated with 4-(5-benzo(1,3)dioxol-5-yl-4-pyridin-2-yl-1H-imidazol-2-yl)benzamide] results in increased expression of GLRX mRNA (PMID 27188386)
- [NOG protein co-treated with the compound co-treated with dorsomorphin co-treated with 4-(5-benzo(1,3)dioxol-5-yl-4-pyridin-2-yl-1H-imidazol-2-yl)benzamide] results in increased expression of GLRX2 mRNA (PMID 27188386)
- [NOG protein co-treated with the compound co-treated with dorsomorphin co-treated with 4-(5-benzo(1,3)dioxol-5-yl-4-pyridin-2-yl-1H-imidazol-2-yl)benzamide] results in increased expression of GLS mRNA (PMID 27188386)
- [NOG protein co-treated with the compound co-treated with dorsomorphin co-treated with 4-(5-benzo(1,3)dioxol-5-yl-4-pyridin-2-yl-1H-imidazol-2-yl)benzamide] results in decreased expression of GLUD2 mRNA (PMID 27188386)
- [NOG protein co-treated with the compound co-treated with dorsomorphin co-treated with 4-(5-benzo(1,3)dioxol-5-yl-4-pyridin-2-yl-1H-imidazol-2-yl)benzamide] results in decreased expression of GLYATL1 mRNA (PMID 27188386)
- [NOG protein co-treated with the compound co-treated with dorsomorphin co-treated with 4-(5-benzo(1,3)dioxol-5-yl-4-pyridin-2-yl-1H-imidazol-2-yl)benzamide] results in increased expression of GNA14 mRNA (PMID 27188386)
- [NOG protein co-treated with the compound co-treated with dorsomorphin co-treated with 4-(5-benzo(1,3)dioxol-5-yl-4-pyridin-2-yl-1H-imidazol-2-yl)benzamide] results in decreased expression of GNAO1 mRNA (PMID 27188386)
- [NOG protein co-treated with the compound co-treated with dorsomorphin co-treated with 4-(5-benzo(1,3)dioxol-5-yl-4-pyridin-2-yl-1H-imidazol-2-yl)benzamide] results in increased expression of GNAS mRNA (PMID 27188386)
- [NOG protein co-treated with the compound co-treated with dorsomorphin co-treated with 4-(5-benzo(1,3)dioxol-5-yl-4-pyridin-2-yl-1H-imidazol-2-yl)benzamide] results in decreased expression of GNAS-AS1 mRNA (PMID 27188386)
- [NOG protein co-treated with the compound co-treated with dorsomorphin co-treated with 4-(5-benzo(1,3)dioxol-5-yl-4-pyridin-2-yl-1H-imidazol-2-yl)benzamide] results in decreased expression of GNAZ mRNA (PMID 27188386)
- [NOG protein co-treated with the compound co-treated with dorsomorphin co-treated with 4-(5-benzo(1,3)dioxol-5-yl-4-pyridin-2-yl-1H-imidazol-2-yl)benzamide] results in decreased expression of GNE mRNA (PMID 27188386)
- [NOG protein co-treated with the compound co-treated with dorsomorphin co-treated with 4-(5-benzo(1,3)dioxol-5-yl-4-pyridin-2-yl-1H-imidazol-2-yl)benzamide] results in increased expression of GNG11 mRNA (PMID 27188386)
- [NOG protein co-treated with the compound co-treated with dorsomorphin co-treated with 4-(5-benzo(1,3)dioxol-5-yl-4-pyridin-2-yl-1H-imidazol-2-yl)benzamide] results in decreased expression of GNG2 mRNA (PMID 27188386)
- [NOG protein co-treated with the compound co-treated with dorsomorphin co-treated with 4-(5-benzo(1,3)dioxol-5-yl-4-pyridin-2-yl-1H-imidazol-2-yl)benzamide] results in decreased expression of GNG4 mRNA (PMID 27188386)
- [NOG protein co-treated with the compound co-treated with dorsomorphin co-treated with 4-(5-benzo(1,3)dioxol-5-yl-4-pyridin-2-yl-1H-imidazol-2-yl)benzamide] results in decreased expression of GNG7 mRNA (PMID 27188386)
- [NOG protein co-treated with the compound co-treated with dorsomorphin co-treated with 4-(5-benzo(1,3)dioxol-5-yl-4-pyridin-2-yl-1H-imidazol-2-yl)benzamide] results in decreased expression of GNG8 mRNA (PMID 27188386)
- [NOG protein co-treated with the compound co-treated with dorsomorphin co-treated with 4-(5-benzo(1,3)dioxol-5-yl-4-pyridin-2-yl-1H-imidazol-2-yl)benzamide] results in decreased expression of GNL3LP1 mRNA (PMID 27188386)
- [NOG protein co-treated with the compound co-treated with dorsomorphin co-treated with 4-(5-benzo(1,3)dioxol-5-yl-4-pyridin-2-yl-1H-imidazol-2-yl)benzamide] results in decreased expression of GPALPP1 mRNA (PMID 27188386)
- [NOG protein co-treated with the compound co-treated with dorsomorphin co-treated with 4-(5-benzo(1,3)dioxol-5-yl-4-pyridin-2-yl-1H-imidazol-2-yl)benzamide] results in increased expression of GPAT3 mRNA (PMID 27188386)
- [NOG protein co-treated with the compound co-treated with dorsomorphin co-treated with 4-(5-benzo(1,3)dioxol-5-yl-4-pyridin-2-yl-1H-imidazol-2-yl)benzamide] affects the expression of GPATCH2 mRNA (PMID 27188386)
- [NOG protein co-treated with the compound co-treated with dorsomorphin co-treated with 4-(5-benzo(1,3)dioxol-5-yl-4-pyridin-2-yl-1H-imidazol-2-yl)benzamide] results in decreased expression of GPC2 mRNA (PMID 27188386)
- [NOG protein co-treated with the compound co-treated with dorsomorphin co-treated with 4-(5-benzo(1,3)dioxol-5-yl-4-pyridin-2-yl-1H-imidazol-2-yl)benzamide] results in decreased expression of GPC3 mRNA (PMID 27188386)
- [NOG protein co-treated with the compound co-treated with dorsomorphin co-treated with 4-(5-benzo(1,3)dioxol-5-yl-4-pyridin-2-yl-1H-imidazol-2-yl)benzamide] results in increased expression of GPC4 mRNA (PMID 27188386)
- [NOG protein co-treated with the compound co-treated with dorsomorphin co-treated with 4-(5-benzo(1,3)dioxol-5-yl-4-pyridin-2-yl-1H-imidazol-2-yl)benzamide] results in decreased expression of GPCPD1 mRNA (PMID 27188386)
- [NOG protein co-treated with the compound co-treated with dorsomorphin co-treated with 4-(5-benzo(1,3)dioxol-5-yl-4-pyridin-2-yl-1H-imidazol-2-yl)benzamide] results in increased expression of GPD1L mRNA (PMID 27188386)
- [NOG protein co-treated with the compound co-treated with dorsomorphin co-treated with 4-(5-benzo(1,3)dioxol-5-yl-4-pyridin-2-yl-1H-imidazol-2-yl)benzamide] results in increased expression of GPM6A mRNA (PMID 27188386)
- [NOG protein co-treated with the compound co-treated with dorsomorphin co-treated with 4-(5-benzo(1,3)dioxol-5-yl-4-pyridin-2-yl-1H-imidazol-2-yl)benzamide] results in decreased expression of GPM6B mRNA (PMID 27188386)
- [NOG protein co-treated with the compound co-treated with dorsomorphin co-treated with 4-(5-benzo(1,3)dioxol-5-yl-4-pyridin-2-yl-1H-imidazol-2-yl)benzamide] results in increased expression of GPNMB mRNA (PMID 27188386)
- [NOG protein co-treated with the compound co-treated with dorsomorphin co-treated with 4-(5-benzo(1,3)dioxol-5-yl-4-pyridin-2-yl-1H-imidazol-2-yl)benzamide] results in increased expression of GPR137B mRNA (PMID 27188386)
- [NOG protein co-treated with the compound co-treated with dorsomorphin co-treated with 4-(5-benzo(1,3)dioxol-5-yl-4-pyridin-2-yl-1H-imidazol-2-yl)benzamide] results in decreased expression of GPR153 mRNA (PMID 27188386)
- [NOG protein co-treated with the compound co-treated with dorsomorphin co-treated with 4-(5-benzo(1,3)dioxol-5-yl-4-pyridin-2-yl-1H-imidazol-2-yl)benzamide] results in increased expression of GPR155 mRNA (PMID 27188386)
- [NOG protein co-treated with the compound co-treated with dorsomorphin co-treated with 4-(5-benzo(1,3)dioxol-5-yl-4-pyridin-2-yl-1H-imidazol-2-yl)benzamide] results in decreased expression of GPR173 mRNA (PMID 27188386)
- [NOG protein co-treated with the compound co-treated with dorsomorphin co-treated with 4-(5-benzo(1,3)dioxol-5-yl-4-pyridin-2-yl-1H-imidazol-2-yl)benzamide] results in decreased expression of GPR176 mRNA (PMID 27188386)
- [NOG protein co-treated with the compound co-treated with dorsomorphin co-treated with 4-(5-benzo(1,3)dioxol-5-yl-4-pyridin-2-yl-1H-imidazol-2-yl)benzamide] results in decreased expression of GPR180 mRNA (PMID 27188386)
- [NOG protein co-treated with the compound co-treated with dorsomorphin co-treated with 4-(5-benzo(1,3)dioxol-5-yl-4-pyridin-2-yl-1H-imidazol-2-yl)benzamide] results in decreased expression of GPR19 mRNA (PMID 27188386)
- [NOG protein co-treated with the compound co-treated with dorsomorphin co-treated with 4-(5-benzo(1,3)dioxol-5-yl-4-pyridin-2-yl-1H-imidazol-2-yl)benzamide] results in decreased expression of GPR27 mRNA (PMID 27188386)
- [NOG protein co-treated with the compound co-treated with dorsomorphin co-treated with 4-(5-benzo(1,3)dioxol-5-yl-4-pyridin-2-yl-1H-imidazol-2-yl)benzamide] results in increased expression of GPR37 mRNA (PMID 27188386)
- [NOG protein co-treated with the compound co-treated with dorsomorphin co-treated with 4-(5-benzo(1,3)dioxol-5-yl-4-pyridin-2-yl-1H-imidazol-2-yl)benzamide] results in increased expression of GPR39 mRNA (PMID 27188386)
- [NOG protein co-treated with the compound co-treated with dorsomorphin co-treated with 4-(5-benzo(1,3)dioxol-5-yl-4-pyridin-2-yl-1H-imidazol-2-yl)benzamide] results in decreased expression of GPR63 mRNA (PMID 27188386)
- [NOG protein co-treated with the compound co-treated with dorsomorphin co-treated with 4-(5-benzo(1,3)dioxol-5-yl-4-pyridin-2-yl-1H-imidazol-2-yl)benzamide] results in increased expression of GPR87 mRNA (PMID 27188386)
- [NOG protein co-treated with the compound co-treated with dorsomorphin co-treated with 4-(5-benzo(1,3)dioxol-5-yl-4-pyridin-2-yl-1H-imidazol-2-yl)benzamide] results in decreased expression of GPRASP1 mRNA (PMID 27188386)
- [NOG protein co-treated with the compound co-treated with dorsomorphin co-treated with 4-(5-benzo(1,3)dioxol-5-yl-4-pyridin-2-yl-1H-imidazol-2-yl)benzamide] results in decreased expression of GPRASP2 mRNA (PMID 27188386)
- [NOG protein co-treated with the compound co-treated with dorsomorphin co-treated with 4-(5-benzo(1,3)dioxol-5-yl-4-pyridin-2-yl-1H-imidazol-2-yl)benzamide] results in decreased expression of GPRASP3 mRNA (PMID 27188386)
- [NOG protein co-treated with the compound co-treated with dorsomorphin co-treated with 4-(5-benzo(1,3)dioxol-5-yl-4-pyridin-2-yl-1H-imidazol-2-yl)benzamide] results in increased expression of GPRC5A mRNA (PMID 27188386)
- [NOG protein co-treated with the compound co-treated with dorsomorphin co-treated with 4-(5-benzo(1,3)dioxol-5-yl-4-pyridin-2-yl-1H-imidazol-2-yl)benzamide] results in decreased expression of GPRC5B mRNA (PMID 27188386)
- [NOG protein co-treated with the compound co-treated with dorsomorphin co-treated with 4-(5-benzo(1,3)dioxol-5-yl-4-pyridin-2-yl-1H-imidazol-2-yl)benzamide] results in increased expression of GPX3 mRNA (PMID 27188386)
- [NOG protein co-treated with the compound co-treated with dorsomorphin co-treated with 4-(5-benzo(1,3)dioxol-5-yl-4-pyridin-2-yl-1H-imidazol-2-yl)benzamide] results in decreased expression of GPX7 mRNA (PMID 27188386)
- [NOG protein co-treated with the compound co-treated with dorsomorphin co-treated with 4-(5-benzo(1,3)dioxol-5-yl-4-pyridin-2-yl-1H-imidazol-2-yl)benzamide] results in decreased expression of GRAMD1C mRNA (PMID 27188386)
- [NOG protein co-treated with the compound co-treated with dorsomorphin co-treated with 4-(5-benzo(1,3)dioxol-5-yl-4-pyridin-2-yl-1H-imidazol-2-yl)benzamide] results in increased expression of GRAMD2B mRNA (PMID 27188386)
- [NOG protein co-treated with the compound co-treated with dorsomorphin co-treated with 4-(5-benzo(1,3)dioxol-5-yl-4-pyridin-2-yl-1H-imidazol-2-yl)benzamide] results in increased expression of GREM1 mRNA (PMID 27188386)

Compound: Phenylmercuric Acetate (MeSH D010662)
